Organism: Rattus norvegicus

Ligands in cell-cell communication lists:
Alcam (CD166 antigen): listed by ConnectomeDB2025; inferred from the human pair; PMID 31300520
C3 (Complement C3): listed by ConnectomeDB2025; inferred from the human pair; PMID 31572401
C4a: listed by ConnectomeDB2025; inferred from the human pair; PMID 31572401
Cntn2 (Contactin-2): listed by ConnectomeDB2025; inferred from the human pair; PMID 22836270
Cxcl17: listed by ConnectomeDB2025; inferred from the human pair; PMID 38502733
Egf (Pro-epidermal growth factor): listed by ConnectomeDB2025; inferred from the human pair; PMID 24556756
Fgf1 (Fibroblast growth factor 1): listed by ConnectomeDB2025; inferred from the human pair; PMID 15695515
Fgf2 (Fibroblast growth factor 2): listed by ConnectomeDB2025; inferred from the human pair; PMID 15695515
Fgf4: listed by ConnectomeDB2025; inferred from the human pair; PMID 15695515
Fgf7 (Fibroblast growth factor 7): listed by ConnectomeDB2025; inferred from the human pair; PMID 15695515
Fgfbp1 (Fibroblast growth factor-binding protein 1): listed by ConnectomeDB2025; inferred from the human pair; PMID 15695515
Fgfr1 (Fibroblast growth factor receptor 1): listed by ConnectomeDB2025; PMID 15695515
Hgf (Hepatocyte growth factor): listed by ConnectomeDB2025; inferred from the human pair; PMID 15695515, 18065694
L1cam (Neural cell adhesion molecule L1): listed by ConnectomeDB2025; inferred from the human pair; PMID 12456642
[this receptor] (Neuropilin-1): listed by ConnectomeDB2025; PMID 15695515
Pgf (Placenta growth factor): listed by ConnectomeDB2025; inferred from the human pair; PMID 11986311
Prnp (Major prion protein): listed by ConnectomeDB2025; inferred from the human pair; PMID 15695515
Ptn (Pleiotrophin): listed by ConnectomeDB2025; inferred from the human pair; PMID 26408254
Sema3a (Semaphorin-3A): listed by ConnectomeDB2025; inferred from the human pair; PMID 10520994, 15721238, 9331348
Sema3b: listed by ConnectomeDB2025; inferred from the human pair; PMID 10196546
Sema3c: listed by ConnectomeDB2025; inferred from the human pair; PMID 26053665, 26194913, 9331348, 9883722
Sema3d: listed by ConnectomeDB2025; inferred from the human pair; PMID 15456815, 27799363
Sema3f: listed by ConnectomeDB2025; inferred from the human pair; PMID 15802023, 9331348
Sema4a: listed by ConnectomeDB2025; inferred from the human pair; PMID 23913274
Serpinc1: listed by ConnectomeDB2025; inferred from the human pair; PMID 15695515
Vegfa (Vascular endothelial growth factor A): listed by ConnectomeDB2025; inferred from the human pair; PMID 11986311, 15637071, 15695515, 17222790, 25519242, 9529250
Vegfb (Vascular endothelial growth factor B): listed by ConnectomeDB2025; inferred from the human pair; PMID 10409677

Receptor: Nrp1
Protein name: Neuropilin-1